Relations of Homo sapiens KRT16P1 in Comparative Toxicogenomics Database, through Pathway Commons

KRT16P1 is affected by sodium arsenite [PMID 34032870]; triclosan [PMID 30510588].